RAB39A (RAB39, member RAS oncogene family)
Signalling relations curated in SPIKE. Organism: Homo sapiens.

Member of: Rab GTPases (family)